MNXR193388: enoyl-CoA hydratase

Reaction: a (2E)-2-methyl-2-enoyl-CoA + H2O = a (3S)-3-hydroxy-2-methylacyl-CoA
Not balanced or not checked.
Compounds:
- a (2E)-2-methyl-2-enoyl-CoA (MNXM1133827; metacycM:2-Methyl-2E-enoyl-CoA), C26H37N7O17P3S*, charge -4, SMILES [*]C/C=C(\C)C(=O)SCCNC(=O)CCNC(=O)[C@H](O)C(C)(C)COP(=O)([O-])OP(=O)([O-])OC[C@H]1O[C@@H](N2C=NC3=C2N=CN=C3N)[C@H](O)[C@@H]1OP(=O)([O-])[O-]
- H2O (WATER; mnx:WATER), H2O, charge 0, SMILES [H]O[H]
- a (3S)-3-hydroxy-2-methylacyl-CoA (MNXM1133886; metacycM:3S-Hydroxy-2-methylacyl-CoA), C26H39N7O18P3S*, charge -4, SMILES [*]C[C@H](O)C(C)C(=O)SCCNC(=O)CCNC(=O)[C@H](O)C(C)(C)COP(=O)([O-])OP(=O)([O-])OC[C@H]1O[C@@H](N2C=NC3=C2N=CN=C3N)[C@H](O)[C@@H]1OP(=O)([O-])[O-]
EC numbers: 4.2.1.17 (enoyl-CoA hydratase)

The same reaction in each source database:
- MetaCyc RXN-21755: a (3S)-3-hydroxy-2-methylacyl-CoA <=> a (2E)-2-methyl-2-enoyl-CoA + H2O
